Lisinopril
organism not stated, Comparative Toxicogenomics Database, MeSH D017706

Effects on cell and tissue processes:
- Lisinopril inhibits the reaction [AGT protein results in increased apoptotic process], in Lung, Cell Line, Tumor (PMID 10330045)
- Lisinopril inhibits the reaction [AGT protein results in increased apoptotic process], in Alveolar Epithelial Cells, Cells, Cultured (PMID 10330045)
- Lisinopril inhibits the reaction [FAS protein results in increased apoptotic process], in Pulmonary Alveoli, Epithelial Cells, Cells, Cultured (PMID 11504689)
- Lisinopril inhibits the reaction [TNF protein results in increased apoptotic process], in Pulmonary Alveoli, Epithelial Cells, Cells, Cultured (PMID 11504689)
